Reaction: ITP + 3 H(+) + beta-nicotinamide D-ribonucleotide = diphosphate + Nicotinamide hypoxanthine dinucleotide
Mass and charge balanced.
Compounds:
- ITP (MNXM1103428; chebi:61402), C10H11N4O14P3, charge -4, SMILES O=C1NC=NC2=C1N=CN2[C@@H]1O[C@H](COP(=O)([O-])OP(=O)([O-])OP(=O)([O-])[O-])[C@@H](O)[C@H]1O
- H(+) (MNXM1; mnx:PROTON), H, charge 1, SMILES [H+]
- beta-nicotinamide D-ribonucleotide (MNXM355; chebi:14649), C11H14N2O8P, charge -1, SMILES NC(=O)C1=C[N+]([C@@H]2O[C@H](COP(=O)([O-])[O-])[C@@H](O)[C@H]2O)=CC=C1
- diphosphate (MNXM11; chebi:33019), HO7P2, charge -3, SMILES [H]OP(=O)([O-])OP(=O)([O-])[O-]
- Nicotinamide hypoxanthine dinucleotide (MNXM588097; keggC:C04423), C21H27N6O15P2, charge 1, SMILES NC(=O)C1=CC=C[N+]([C@@H]2O[C@H](COP(=O)(O)OP(=O)(O)OC[C@H]3O[C@@H](N4C=NC5=C4N=CNC5=O)[C@H](O)[C@@H]3O)[C@@H](O)[C@H]2O)=C1

The same reaction in each source database:
- SABIO-RK: ITP + Nicotinamide nucleotide = Diphosphate + Nicotinamide hypoxanthine dinucleotide

Names: nicotinamide-nucleotide adenylyltransferase
EC numbers: 2.7.7.1 (nicotinamide-nucleotide adenylyltransferase)
Source identifiers: SABIO-RK 11315
MetaNetX MNXR130407
